Transcription factor: Atm (ataxia telangiectasia mutated)
Species: Mus musculus
Database: TRRUST v2
Content: regulatory links found by sentence-based text mining and checked by hand

Activated targets (2):
- Sp7 (Sp7 transcription factor 7): PMID 16644862
- Trp53 (transformation related protein 53): PMID 14752509, 18171989

Repressed targets (1):
- Cdkn1a (cyclin dependent kinase inhibitor 1A): PMID 20368352
